# The Outer Membrane Fimbrial Usher Porin (FUP) Family (TC 1.B.11)

Transporter Classification Database family. Class 1: Channels/Pores; subclass 1.B: β-Barrel Porins. Superfamily: Outer Membrane Pore-forming Protein I (OMPP-I) Superfamily.

The FUP family consists of a group of large proteins (700-900 amino acyl residues) present in the outer membranes of Gram-negative proteobacteria, members of the Deinococcus-Thermus group, and cyanobacteria (Dodson et al., 1993; Van Rosmalen et al., 1993; Nuccio and Bäumler, 2007). Each fimbrial usher protein acts in the fimbrial assembly process together with a periplasmic fimbrial chaperone protein (Waksman and Hultgren, 2009). They contain a large N-terminal-central domain that spans the membrane 24 times as β-strands, presumably forming a β-barrel structure and a transmembrane pore (Henderson et al., 2004). They also possess extreme N-terminal and C-terminal periplasmic domains which may function in protein folding and subunit assembly (Valent et al., 1995). The C-terminal domain of PapC is not inserted in the membrane, but is probably in the lumen of the N-terminal β-barrel, similar to the plug domain of the OMR family proteins (TC #1.B.14) (Henderson et al., 2004).

A single bacterial species such as E. coli may be capable of synthesizing numerous fimbriae, and the operon encoding the structural proteins of each fimbrium also encodes a fimbrium-specific process, usually together with one or more periplasmic chaperone protein and a fimbrium-specific outer membrane usher protein (Mol et al., 1996; Van Rosmalen et al., 1993). Phylogenetic analyses suggest that the chaperone protein and the usher protein in general evolved in parallel from their evolutionary precursor proteins. Nuccio & Bäumler (2007) have classified the usher proteins into 6 primary groups: α, β, γ, κ, π and σ. A detailed study of fimbrial usher protein evolution and phylogenetic classification has been presented (Nuccio and Bäumler, 2007).

One member of the FUP family, PapC, has been reported to form oligomeric channels, 2 nm in diameter, in the outer membrane of E. coli (Thanassi et al., 1998). However, in another report, PapC was shown to form a dimer, both in detergent solution and in the phospholipid bilayer. It forms a twin-pore complex with an inner diameter of 2 nm (Li et al., 2004; Nuccio and Bäumler, 2007). This pore must be large enough to accommodate fimbrial subunits, and maybe even partially assembled linear structures. Complexes formed by members of the FUP family may be similar to complexes formed by PulD and other related proteins involved in secretion across Gram-negative bacterial outer membranes.

The structural basis for pilus fiber assembly and secretion performed by the outer membrane assembly platform, the usher, has been revealed by the crystal structure of the translocation domain of the P pilus usher PapC and single particle cryo-electron microscopy imaging of the FimD usher bound to a translocating type 1 pilus assembly intermediate (Remaut et al., 2008). These structures provide molecular snapshots of a twinned-pore translocation machinery in action. Unexpectedly, only one pore is used for secretion, while both usher protomers are used for chaperone-subunit complex recruitment. The translocating pore itself comprises 24 beta strands and is occluded by a folded plug domain, likely gated by a conformationally constrained beta-hairpin. These structures capture the secretion of a virulence factor across the outer membrane of gram-negative bacteria.

Ushers constitute a family of bacterial outer membrane proteins responsible for the assembly and secretion of surface organelles such as the pilus. The structure at 3.15-A resolution of the usher pyelonephritis-associated pili C (PapC) translocation domain reveals a 24-stranded kidney-shaped beta-barrel, occluded by an internal plug domain (Huang et al., 2009). The dimensions of the pore allow tandem passage of individual folded pilus subunits in an upright pilus growth orientation, but they are insufficient for accommodating donor strand exchange. The molecular packing revealed by the crystal structure shows that 2 PapC molecules in head-to-head orientation interact via exposed beta-strand edges, which could be the preferred dimer interaction in solution. In vitro reconstitution of fiber assemblies suggest that PapC monomers may be sufficient for fiber assembly and secretion; both the plug domain and the C-terminal domain of PapC are required for filament assembly, whereas the N-terminal domain is mainly responsible for recruiting the chaperone-subunit complexes to the usher. The plug domain has a dual function: gating the beta-pore and participating in pilus assembly (Huang et al., 2009). Adaptive mutations in the signal peptide of the type 1 fimbrial adhesin of uropathogenic E. coli affects both fimbrial assembly and length (Ronald et al., 2008).

The plug, helix and N- and C- terminal domains regulate channel opening (Mapingire et al., 2009). The wildtype pore is in a leaky, low-conductive state most of the time, but displays frequent short-lived transitions to various open states. PapC mutants containing deletions of the plug domain, an alpha-helix that caps the plug domain, or the N- and C-terminal domains, form channels with higher open probability. Removal of the plug domain results in a channel with extremely large conductance. Thus, the plug gates the usher channel, and the periplasmic domains and alpha-helix function to modulate the gating activity of the PapC twin-pore (Mapingire et al., 2009).

Gram-negative pathogens commonly exhibit adhesive pili on their surfaces that mediate attachment to the host. The structural basis for pilus fiber assembly and secretion, performed by the outer membrane assembly platform--the usher--has been revealed by the crystal structure of the translocation domain of the P pilus usher, PapC, and single particle cryo-electron microscopy imaging of the FimD usher bound to a translocating type 1 pilus assembly intermediate (Remaut et al., 2008). These structures provide molecular snapshots of a twinned-pore translocation machinery in action. Unexpectedly, only one pore is used for secretion, while both usher protomers are used for chaperone-subunit complex recruitment. The translocating pore itself comprises 24 beta strands and is occluded by a folded plug domain, likely gated by a conformationally constrained beta-hairpin.

The PapC usher (1.B.11.2.1) contains five functional domains: a transmembrane β-barrel, a β-sandwich Plug, an N-terminal (periplasmic) domain (NTD), and two C-terminal (periplasmic) domains, CTD1 and CTD2. Volkan et al. (2012) delineated usher domain interactions between themselves and with chaperone-subunit complexes and showed that overexpression of individual usher domains inhibits pilus assembly. Prior work revealed that the Plug domain occludes the pore of the transmembrane domain of a solitary usher, but the chaperone-adhesin-bound usher has its Plug displaced from the pore, adjacent to the NTD. They demonstrated an interaction between the NTD and Plug domains that suggested a biophysical basis for usher gating. The NTD exhibits high-affinity binding to the chaperone-adhesin (PapDG) complex and low-affinity binding to the major tip subunit PapE (PapDE). CTD2 binds with lower affinity to all tested chaperone-subunit complexes except for the chaperone-terminator subunit (PapDH) and has a catalytic role in dissociating the NTD-PapDG complex, suggesting an interplay between recruitment to the NTD and transfer to CTD2 during pilus initiation. The Plug domain and the NTD-Plug complex bound all of the chaperone-subunit complexes tested including PapDH, suggesting that the Plug actively recruits chaperone-subunit complexes to the usher and is the sole recruiter of PapDH. The cooperative, active roles played by periplasmic domains of the usher to initiate, grow, and terminate a prototypical chaperone-usher pathway pilus was revealed (Volkan et al., 2012).

Usher pore gating occurs by a mechanism in which the plug resides stably within the transmembrane pore when the usher is inactive. Upon activation, the plug is translocated into the periplasmic space, where it functions in pilus assembly. A single salt bridge apparently functions in maintaining the plug in the channel of the usher PapC, and a loop between the 12th and 13th beta strands of the pore (the beta12-13 loop) facilitates pore opening. Mutation in the beta12-13 loop results in a closed PapC pore, unable to efficiently mediate pilus assembly (Volkan et al. 2013). Deletion of the PapH terminator/anchor resulted in increased OM permeability, suggesting a role for the proper anchoring of pili in retaining OM integrity. Cysteine residues in the plug and N-terminal periplasmic domains that resulted in a FimD usher with a greater propensity to exist in an open conformation, resulting in increased OM permeability but no loss in type 1 pilus assembly.

The generalized transport reaction catalyzed is:

Fimbrial subunits (periplasm) → fimbrial subunits (out)